The canonical IKK-NFKB pathway
A single NFκB system for both canonical and non-canonical signaling. Vincent Feng-Sheng Shih, et al. Cell Res. 2011 Jan;21(1):86-102. PMC3193412, Figure 4

The canonical IKK-NFκB pathway. Upon canonical IKK activation, the classical IκBs, IκBα, -β, -ɛ, which sequester NFκB to the cytoplasm in a stoichiometric manner, are phosphorylated on specific N-terminal residues that function as docking sites for the E3 ubiquitin ligase complex SCF/βTRCP. Ubiquitinated IκBα is degraded by the 26S proteasome, allowing for translocation of NFκB into the nucleus. Nuclear NFκB activity induces the expression of IκBα and IκBɛ, providing for negative feedback. Free IκB proteins are rapidly degraded in a ubiquitin-independent manner by the 20S proteasome, presumably in conjunction with alternate proteasome targeting or activating proteins.

Automatic matches of the figure's words to Homo sapiens gene names (unchecked): IKBKG, IKBKB, CHUK, KITLG
